L-Arabinose Degradation I (SMP0002115, PW002103)

Organism: Escherichia coli
Category: Metabolite Pathway / Metabolic

Steps:
1. Transport: L-Arabinose [Periplasmic Space] + Hydrogen Ion [Periplasmic Space] => L-Arabinose [Cytosol] + Hydrogen Ion [Cytosol]; transporter: Arabinose-proton symporter (araE)
2. L-Arabinose <=> L-Ribulose; catalyst: L-arabinose isomerase (araA); EC 5.3.1.4
3. L-Ribulose + Adenosine triphosphate => L-ribulose 5-phosphate + Adenosine diphosphate + Hydrogen Ion; catalyst: L-ribulokinase (araB); EC 2.7.1.16
4. L-ribulose 5-phosphate => Xylulose 5-phosphate; catalyst: L-ribulose-5-phosphate 4-epimerase sgbE (sgbE); EC 5.1.3.4

Linked pathways:
Pentose Phosphate (SMP0121065) via Xylulose 5-phosphate

Proteins:
Arabinose-proton symporter (araE, P0AE25); L-ribulose-5-phosphate 4-epimerase sgbE (sgbE, P37680); Ribulokinase (araB, P08204); L-arabinose isomerase (araA, P08202)

Metabolites:
Adenosine diphosphate; Adenosine triphosphate; Hydrogen Ion; L-Arabinose; L-Ribulose; L-ribulose 5-phosphate; Xylulose 5-phosphate

Summary:
L-arabinose enters E. coli unphosphorylated via a low-affinity proton-driven transporter (AraE) or a high-affinity ATP-driven system (AraFGH). Following entry, it is converted to L-ribulose-5-phosphate by an isomerase and kinase. L-ribulose-5-phosphate is then converted by an epimerase to the pentose phosphate pathway intermediate, D-xylulose-5-phosphate. D-xylulose-5-phosphate then enters metabolism pathways to become precursor metabolites, reducing power and metabolic energy.

References:
PMID 24586851, PMID 11102706, PMID 16756997, PMID 3549454, PMID 1630901, PMID 189315, PMID 328165, PMID 8041620, PMID 9278503, PMID 16738553, PMID 11206551, PMID 11258796